MNXR190486: ATP:L-arabinose 1-phosphotransferase

Reaction: Beta-L-Arabinose 1-phosphate + ADP = ATP + aldehydo-L-arabinose
Not balanced or not checked.
Compounds:
- Beta-L-Arabinose 1-phosphate (MNXM1103019; biggM:B_ara1p)
- ADP (MNXM40333; chebi:456216), C10H12N5O10P2, charge -3, SMILES NC1=NC=NC2=C1N=CN2[C@@H]1O[C@H](COP(=O)([O-])OP(=O)([O-])[O-])[C@@H](O)[C@H]1O
- ATP (MNXM3; chebi:30616), C10H12N5O13P3, charge -4, SMILES NC1=NC=NC2=C1N=CN2[C@@H]1O[C@H](COP(=O)([O-])OP(=O)([O-])OP(=O)([O-])[O-])[C@@H](O)[C@H]1O
- aldehydo-L-arabinose (MNXM734859; chebi:6182), C5H10O5, charge 0, SMILES O=C[C@H](O)[C@@H](O)[C@@H](O)CO
EC numbers: 2.7.1.46 (L-arabinokinase)

The same reaction in each source database:
- BiGG AAPT (ATP:L-arabinose 1-phosphotransferase): ADP C10H12N5O10P2 + H+ + Beta-L-Arabinose 1-phosphate = L-Arabinose + ATP C10H12N5O13P3
